SynGO synapse annotation of Stx3
Organism: Mus musculus
Type: Gene Ontology causal activity model
Rationale: Fig.1: "Postsynaptic Syntaxin-3 Is Required for Surface AMPAR Delivery during LTP" The KD of STX3 (but not of STX1 or STX4) prevents the LTP related increase of AMPARs in the postsynaptic membrane (controlled by rescue with OE of STX3). There results are combined (by the authors; author intent) with the prior knowledge of the function of STX3 as a plasma membrane SNARE. Fig.3: "Binding of Complexin to Stx-3 Is Required for LTP" A mutant protein of Stx-3 that is unable to bind complexin (Stx-3/4) and one that is unable to bind Munc-18 prevents LTP in hippocampal slices.. Experimental description: - Dissociated cultures: "Dissociated hippocampal cultures were prepared from newborn C57BL/6 mice" - Slice recordings: "CD1 (Charles River) mice (8-12 g) were prepared for stereotactic injection using standard procedures approved..." - Species of the overexpressed protein is not stated in the manuscript. - Annotation to mouse species is made based on the shRNA experiments in mouse neurons.
Gene products: Stx3

Annotated activities:
1. activity of Stx3 [RNAi, cell-based assay, confocal microscopy, over expression analysis, patch-clamp recording: PMID 23395379]
   part of: exocytic insertion of neurotransmitter receptor to postsynaptic membrane (occurs in glutamatergic synapse (part of hippocampal formation)) [PMID 23395379]